Type: protein
Organism: Homo sapiens

Curated causal relations that act on it:
1. RIMS1 (Regulating synaptic membrane exocytosis protein 1) up-regulates the activity of [this protein] by relocalization.
  Evidence (PMID 31679900; Homo sapiens): N-terminal interactions of RIMs with RAB3 and MUNC13 regulate DCV fusion. Through N-terminal interactions, RIMs position MUNC13 and recruit DCVs via RAB3, which is located on the vesicle
2. RIMS2 (Regulating synaptic membrane exocytosis protein 2) up-regulates the activity of [this protein] by relocalization.
  Evidence (PMID 31679900; Homo sapiens): N-terminal interactions of RIMs with RAB3 and MUNC13 regulate DCV fusion. Through N-terminal interactions, RIMs position MUNC13 and recruit DCVs via RAB3, which is located on the vesicle
3. RIMS3 (Regulating synaptic membrane exocytosis protein 3) up-regulates the activity of [this protein] by relocalization.
  Evidence (PMID 31679900; Homo sapiens): N-terminal interactions of RIMs with RAB3 and MUNC13 regulate DCV fusion. Through N-terminal interactions, RIMs position MUNC13 and recruit DCVs via RAB3, which is located on the vesicle

Regulated entity: UNC13B
Identifier: O14795
Protein name: Protein unc-13 homolog B